An enzyme class
Reactions measured:
- ATP + L-Lysine + beta-Alanine <-> Diphosphate + AMP + beta-Alanyl-L-lysine
- ATP + L-Arginine + beta-Alanine <-> Diphosphate + AMP + beta-Alanyl-L-arginine
- ATP + L-Histidine + beta-Alanine <-> Diphosphate + AMP + Carnosine
- ATP + L-Histidine + 4-Aminobutanoate <-> Diphosphate + AMP + Homocarnosine
- ATP + beta-Alanine + N(pai)-Methyl-L-histidine <-> H2O + Diphosphate + AMP + beta-Alanyl-N(pai)-methyl-L-histidine
- ATP + beta-Alanine + N(pai)-Methyl-L-histidine <-> Diphosphate + AMP + beta-Alanyl-N(pai)-methyl-L-histidine
- ATP + L-Histidine + beta-Alanine <-> ADP + Phosphate + Carnosine
- ATP + L-Histidine + 4-Aminobutanoate <-> ADP + Phosphate + Homocarnosine
- ATP + L-Lysine + beta-Alanine <-> ADP + Phosphate + beta-Alanyl-L-lysine
- ATP + L-Ornithine + beta-Alanine <-> ADP + Phosphate + beta-Alanyl-L-ornithine
- ATP + beta-Alanine + N(pai)-Methyl-L-histidine <-> ADP + Phosphate + beta-Alanyl-N(pai)-methyl-L-histidine

EC 6.3.2.11, carnosine synthase (SABIO-RK enzyme)
Other names: L-histidine:beta-alanine ligase (ADP-forming); carnosine synthetase; carnosine-anserine synthetase; homocarnosine-carnosine synthetase; carnosine-homocarnosine synthetase; L-histidine:beta-alanine ligase (AMP-forming) (incorrect)
Class: Ligases > Forming carbon-nitrogen bonds > Acid--amino-acid ligases (peptide synthases)